A human signalling or metabolic network element (an asterisk marks a variant)

## Definition
YopE -| RHOA

## Steps
Step 1: YopE (yopE) inhibits RHOA.

## Perturbants
  K23473 (YopE)  yopE; outer membrane virulence protein YopE

## Genes
  RHOA; ras homolog family member A (GeneID 387)

Name of this network: Yersinia YopE to RhoA signaling pathway
KEGG network element N01099, Homo sapiens
Type: Pathogen

## Network maps
  Yersinia (nt06183)

## Pathways
  Yersinia infection (hsa05135)

## Diseases
  Plague (H00297)
  Yersiniosis (H00298)

## References
  Black DS and Bliska JB. The RhoGAP activity of the Yersinia pseudotuberculosis cytotoxin YopE is required for antiphagocytic function and virulence. Mol Microbiol 37:515-27 (2000) doi:10.1046/j.1365-2958.2000.02021.x
  Aili M et al. Functional analysis of the YopE GTPase-activating protein (GAP) activity of Yersinia pseudotuberculosis. Cell Microbiol 8:1020-33 (2006) doi:10.1111/j.1462-5822.2005.00684.x
